One subsystem of STM_v1_0, a genome-scale metabolic model of Salmonella enterica subsp. enterica serovar Typhimurium str. LT2: 4 reactions and 7 genes.

- (R)-Propane-1,2-diol → H2O + Propanal in the cytosol. R Propane 1 2 diol dehydratase, encoded by pduC and pduD and pduE and pduG and pduH.
- H+ + NADH + Propanal ⇌ NAD+ + 1-Propanol in the cytosol. Alcohol dehydrogenase Propanal (EC 1.1.1.202, 1.1.1.21, 1.1.1.2, 1.1.1.1, 1.1.1.51), encoded by pduQ.
- CoA + NAD+ + Propanal ⇌ H+ + NADH + Propanoyl-CoA in the cytosol. Methylmalonate-semialdehyde dehydrogenase (propanol) (EC 1.2.1.87), encoded by pduP.
- (S)-Propane-1,2-diol → H2O + Propanal in the cytosol. Propanediol dehydratase (EC 4.2.1.28), encoded by pduC and pduD and pduE and pduG and pduH.

Genes: pduC, pduD, pduE, pduG, pduH, pduQ, pduP

Subsystem: 1 2 Propanediol Catabolism